Extracellular exchange in Shigella dysenteriae Sd197
Subsystem of iSDY_1059, a genome-scale metabolic model of Shigella dysenteriae Sd197. It holds 384 reactions.

Boundary reactions, extracellular space, leaves the system: AMP; L-Arabinose; Arbutin; N-Acetyl-D-glucosamine(anhydrous)N-Acetylmuramic acid; Allantoin; D-Allose; Aerobactin minus Fe3; Aerobactin; L-Arginine; D-Glucose 1-phosphate; Sn-Glycero-3-phosphocholine; Sn-Glycero-3-phosphoethanolamine; L-Ascorbate; L-Asparagine; Arsenite; Glycerophosphoglycerol; Sn-Glycero-3-phospho-1-inositol; L-Aspartate; Biotin; Butyrate (n-C4:0); Glycerophosphoserine; D-Glucose 6-phosphate; D-Galactose; Beta D-Galactose; Butanesulfonate; Alpha-D-Galactose 1-phosphate; Cobinamide; Cadmium; Cys Gly; Choline; N,N'-diacetylchitobiose; Citrate; Chloramphenicol; D-Galactarate; D-Galactonate; L-Galactonate; Galactitol; D-Galacturonate; D-Glucosamine; D-Glucosamine 6-phosphate; Gamma-butyrobetaine; GDP; D-Gluconate; CMP; Core oligosaccharide lipid A; D-Glucarate; D-Glucuronate; Core oligosaccharide lipid A diphosphate; Coprogen; Coprogen unloaded (no Fe(III)); D-Glucuronate 1-phosphate; L-Glutamine; L-Carnitine; D-Carnitine; L-Glutamate; Glycine; (R)-Propane-1,2-diol; D-Glyceraldehyde; Glycine betaine; Glycerol; (R)-Glycerate; Glycerol 2-phosphate; Cytosine; Cu+; Hydrogen cyanide; Cyanate; D-Cysteine; L-Cysteine; Cytidine; Deoxyadenosine; Glycerol 3-phosphate; Glycolate; GMP; Guanosine; DAMP; Decanoate (n-C10:0); Oxidized glutathione; Reduced glutathione; (S)-Propane-1,2-diol; GTP; Guanine; DCMP; Deoxycytidine; Dodecanoate (n-C12:0); DGMP; 1,4-alpha-D-glucan; Deoxyguanosine; Hydrogen; Dihydroxyacetone; 1,5-Diaminopentane; DIMP C10H12N4O7P; Deoxyinosine; Hydrogen peroxide; Hydrogen sulfide; Hepta-acylated core oligosaccharide lipid A (E. coli); Hepta-acylated KDO(2)-lipid (A); Hexadecanoate (n-C16:0); Hexadecenoate (n-C16:1); Dimethyl sulfide; Dimethyl sulfoxide; Dopamine; Doxorubicin; DTMP; DUMP; Mercury charged 2; L-Histidine; Deoxyuridine; (enterobacterial common antigen)x4 core oligosaccharide lipid A; L-Homoserine; 2',3'-Cyclic AMP; Hexanoate (n-C6:0); Phosphoethanolamine KDO(2)-lipid (A); 2',3'-Cyclic CMP; Enterochelin; Ethanolamine; Hypoxanthine; 2',3'-Cyclic GMP; L-Idonate; L-Isoleucine; Ethanesulfonate; Ethanol; IMP; D-Fructose 6-phosphate; 2',3'-Cyclic UMP; Formaldehyde; Indole; Myo-Inositol; 2,3-diaminopropionate; Fe(III)dicitrate; Ferric 2,3-dihydroxybenzoylserine; Fe(III)hydroxamate; Fe(III)hydoxamate, unloaded; Inosine; Isethionic acid; KDO(2)-lipid IV(A); D-Lactate; L-Lactate; Ferrichrome; Ferrichrome minus Fe(III); Fe-enterobactin; Lactose; Generic ferrioxamine-Fe-III; Meso-2,6-Diaminoheptanedioate; KDO(2)-lipid (A); Cold adapted KDO(2)-lipid (A); Ferroxamine minus Fe(3); Formate; 2-Dehydro-3-deoxy-D-gluconate; D-Fructose; Fructoselysine.

Boundary reactions, extracellular space, leaves the system: Lipoate; L-Lysine; L-Lyxose; D-Fructuronate; L-Fucose; 3,4-Dihydroxyphenylacetaldehyde; Fumarate; Fusidic acid; D-Malate; L-Malate; Maltose; Maltohexaose; 3 AMP; Maltopentaose; Maltotriose; Maltotetraose; D-Mannose; D-Mannose 6-phosphate; 2(alpha-D-Mannosyl)-D-glycerate; Melibiose; Methanol; D-Methionine; L-Methionine; L-methionine-R-sulfoxide; L-Methionine Sulfoxide; Minocycline; Myo-Inositol hexakisphosphate; S-Methyl-L-methionine; D-Mannitol; Trehalose; L-Tryptophan; Thiosulfate; Tetradecanoate (n-C14:0); Tetradecenoate (n-C14:1); Tetracycline; 3 CMP; Tyramine; L-Tyrosine; Phosphotyrosine; Methanesulfonate; Nitrous oxide; Nicotinate; UDP-N-acetyl-D-glucosamine; Guanosine 3 phosphate; UDP-N-acetyl-D-galactosamine; UDPglucose; UDPgalactose; UDP-D-glucuronate; UMP; Uracil; NMN; Nitric oxide; Nitrite; Nitrate; Novobiocin; (O16 antigen)x4 core oligosaccharide lipid A; Urea; Uridine; L-Valine; Xanthine; Xanthosine 5'-phosphate; 3-hydroxycinnamic acid; Superoxide anion; Octadecanoate (n-C18:0); Octadecenoate (n-C18:1); Octanoate (n-C8:0); Xanthosine; D-Xylose; L-Xylulose; Ornithine; Orotate; 3-Hydroxypropanoate; Phenylacetaldehyde; Phenethylamine; L-Phenylalanine; Protoheme; (R)-Pantothenate; Propionate (n-C3:0); Propanal; 3-(3-hydroxy-phenyl)propionate; Phenylpropanoate; Phosphonate; L-Proline; 3 UMP; L-Prolinylglycine; Psicoselysine; 4-Aminobutanoate; O-Phospho-L-serine; Putrescine; Pyridoxamine; Pyridoxal; Pyridoxine; Pyruvate; Quinate; Alpha-D-Ribose 5-phosphate; Rifampin; D-Ribose; 4-Hydroxyphenylacetaldehyde; L-Rhamnose; D-Sorbitol; 5-Dehydro-D-gluconate; D-Serine; 5-Methylthio-D-ribose; L-Serine; Shikimate; L-alanine-D-glutamate; Sulfur dioxide; Sulfite; Spermidine; Succinate; Sucrose; Sulfoacetate; D-tartrate; L-tartrate; L-alanine-D-glutamate-meso-2,6-diaminoheptanedioate; Taurine; Thiocyanate; Thiamin; L-Threonine; L-Threonine O-3-phosphate; L-alanine-D-glutamate-meso-2,6-diaminoheptanedioate-D-alanine; Thymine; Thymidine; Trimethylamine; Trimethylamine N-oxide; L-alanine-L-glutamate; Acetate; Acetoacetate; Acetaldehyde; N-Acetyl-D-galactosamine; N-Acetyl-D-galactosamine 1-phosphate; N-Acetyl-D-glucosamine; N-Acetyl-D-glucosamine 1-phosphate; N-Acetyl-D-mannosamine; N-Acetylmuramate; N-Acetylneuraminate; 4-Amino-4-deoxy-L-arabinose modified core oligosaccharide lipid A; O-Acetyl-L-serine; Adenine; Adenosine; Adenosylcobalamin; Silver; Agmatine; 2-Oxoglutarate; Beta-Alanine; D-Alanine; L-Alanine; D-Alanyl-D-alanine; 4-Hydroxyphenylacetate; O-antigen-x20-core-oligosaccharide-lipid-A.

Boundary reactions, extracellular space, leaves the system: 2-3-dihydroxybenzoylserine trimer; Tetrathionate; 4-Aminobenzoate; Salmochelin-S4; Oxaloacetate; Salmochelin-S2-Fe-III; Ferrioxamine-B; L Cystine; Tricarballylate; Trithionate; 4-Hydroxy-L-threonine; Ferrioxamine-E-fe; 2-3-dihydroxybenzoylserine trimer-Fe-III; Ferrioxamine-E; Phosphoenolpyruvate; Deoxyribose; Ferrioxamine-B-fe; Salmochelin-S4-Fe-III; D-Glycerate 2-phosphate; Formamide; Membrane LPS mixture; Salmochelin-SX; 2-Aminoethylphosphonate; Undecaprenyl diphosphate galactose-rhamnose-mannose-abequose; Isocitrate; D-Tagatose; Cis-Aconitate; Residual-atoms-of-reaction-DMBZIDSYN; Undecaprenyl diphosphate galactose-rhamnose-mannose-abequose-acetyl; L-gulonate; 3 Nitrotyramine; 6 Aminopenicillanic acid; Ferrioxamine-G; Salmochelin-S2; N Ribosylnicotinamide; Aminoimidazole-riboside; 1-deoxy-D-xylulose; 3-Phospho-D-glycerate; Ferrioxamine-G-fe; Diacetyl C4H6O2; Penicillin G; Phenylacetic acid; Cellobiose; Salicin; R R 2 3 Butanediol C4H10O2; Ribitol; Benzoate; 1,3-Propanediol; D Galactosamine; D-Arabitol; Raffinose; O6 antigen x4 core oligosaccharide lipid A; Iron; D Arabinose; KO-KDO-LIPID A; 3 Hydroxyphenylacetic acid; 4 Hydroxyphenylacetic acid.

Boundary reactions, extracellular space, both ways: Calcium; Cob(I)alamin; Chloride; D-Glucose; CO2; Co2+; Copper; H+; H2O; Fe2+; Iron (Fe3+); Potassium; L-Leucine; Magnesium; Manganese; Molybdate; Tungstate; Sodium; Ammonium; Nickel; O2; Zinc; Phosphate; Selenate; Selenite; Sulfate.

Boundary reactions, extracellular space, closed by default: Chitobiose.